MNXR191035: Fatty-acid--CoA ligase (n-C26:0)

Reaction: hexacosanoyl-CoA (MNXM1103880) + diphosphate (MNXM11) + AMP (MNXM728294) = hexacosanoate (MNXM1833) + ATP (MNXM3) + CoA (MNXM727276)
Mass and charge balanced.
Compounds:
- hexacosanoyl-CoA (MNXM1103880; chebi:64868), C47H82N7O17P3S, charge -4, SMILES CCCCCCCCCCCCCCCCCCCCCCCCCC(=O)SCCNC(=O)CCNC(=O)[C@H](O)C(C)(C)COP(=O)([O-])OP(=O)([O-])OC[C@H]1O[C@@H](N2C=NC3=C2N=CN=C3N)[C@H](O)[C@@H]1OP(=O)([O-])[O-]
- diphosphate (MNXM11; chebi:33019), HO7P2, charge -3, SMILES [H]OP(=O)([O-])OP(=O)([O-])[O-]
- AMP (MNXM728294; chebi:456215), C10H12N5O7P, charge -2, SMILES NC1=NC=NC2=C1N=CN2[C@@H]1O[C@H](COP(=O)([O-])[O-])[C@@H](O)[C@H]1O
- hexacosanoate (MNXM1833; chebi:31013), C26H51O2, charge -1, SMILES CCCCCCCCCCCCCCCCCCCCCCCCCC(=O)[O-]
- ATP (MNXM3; chebi:30616), C10H12N5O13P3, charge -4, SMILES NC1=NC=NC2=C1N=CN2[C@@H]1O[C@H](COP(=O)([O-])OP(=O)([O-])OP(=O)([O-])[O-])[C@@H](O)[C@H]1O
- CoA (MNXM727276; chebi:57287), C21H32N7O16P3S, charge -4, SMILES CC(C)(COP(=O)([O-])OP(=O)([O-])OC[C@H]1O[C@@H](N2C=NC3=C2N=CN=C3N)[C@H](O)[C@@H]1OP(=O)([O-])[O-])[C@@H](O)C(=O)NCCC(=O)NCCS

The same reaction in each source database:
- BiGG FACOAL260 (Fatty-acid--CoA ligase (n-C26:0)): AMP C10H12N5O7P + Diphosphate + Hexacosanoyl CoA  n C260CoA  C47H82N7O17P3S = ATP C10H12N5O13P3 + Coenzyme A + Hexacosanoate  n C260  C26H51O2
- BiGG FACOAL260p (Fatty acid CoA ligase n C260 peroxisomal): AMP C10H12N5O7P + Hexacosanoyl CoA  n C260CoA  C47H82N7O17P3S + Diphosphate = ATP C10H12N5O13P3 + Coenzyme A + Hexacosanoate  n C260  C26H51O2
- BiGG HMR_2979 (Long-Chain-Fatty-Acid Coenzyme A Ligase): Hexacosanoyl CoA  n C260CoA  C47H82N7O17P3S + AMP C10H12N5O7P + Diphosphate = Coenzyme A + ATP C10H12N5O13P3 + Hexacosanoate  n C260  C26H51O2
- Rhea 43748: hexacosanoate + ATP + CoA = hexacosanoyl-CoA + AMP + diphosphate
- VMH FACOAL260: ATP + Coenzyme A + cerotate => AMP + Diphosphate + Hexacosanoyl-CoA (n-C26:0CoA)
- VMH HMR_2979: ATP + Coenzyme A + cerotate => AMP + Diphosphate + Hexacosanoyl-CoA (n-C26:0CoA)
